Ortholog: protein S100-A5
KEGG ortholog K23762
Symbol: S100A5, S100D

## Pathways
- Cornified envelope formation (map04382)

## Functional classification
- KEGG Orthology (KO) > Brite Hierarchies > Protein families: signaling and cellular processes > Domain-containing proteins not elsewhere classified
- Domain-containing proteins not elsewhere classified > EF-hand domain-containing proteins > S100 proteins

## Genes in model organisms
- Homo sapiens (human): S100A5
- Mus musculus (house mouse): S100a5
- Rattus norvegicus (rat): S100a5

## Cross-references
- TC: 8.A.81.1

## References
- Engelkamp D et al. Six S100 genes are clustered on human chromosome 1q21: identification of two genes coding for the two previously unreported calcium-binding proteins S100D and S100E. Proc Natl Acad Sci U S A 90:6547-51 (1993) PMID:8341667
